(2R,3S)-3-Isopropylmalate
KEGG compound C04411
Also called: 3-Isopropylmalate; 3-Carboxy-2-hydroxy-4-methylpentanoate; 2-D-threo-Hydroxy-3-carboxy-isocaproate

[Properties]
  Formula: C7H12O5
  Exact mass: 176.0685
  Mol weight: 176.17

[Reactions]
  (2R,3S)-3-Isopropylmalate <=> 2-Isopropylmaleate + H2O (R04001, EC 4.2.1.33)
  (2R,3S)-3-Isopropylmalate + NAD+ <=> (2S)-2-Isopropyl-3-oxosuccinate + NADH + H+ (R04426, EC 1.1.1.85)
  (2R,3S)-3-Isopropylmalate + NAD+ <=> 4-Methyl-2-oxopentanoate + CO2 + NADH + H+ (R10052, EC 1.1.1.85)
  (2R,3S)-3-Isopropylmalate <=> alpha-Isopropylmalate (R10170, EC 4.2.1.33)

[Pathways]
  Valine, leucine and isoleucine biosynthesis (map00290)
  Metabolic pathways (map01100)
  Biosynthesis of secondary metabolites (map01110)
  2-Oxocarboxylic acid metabolism (map01210)
  Biosynthesis of amino acids (map01230)

[Modules]
  Leucine biosynthesis, 2-oxoisovalerate => 2-oxoisocaproate (M00432)

[Cross-references]
  PubChem: 7045
  ChEBI: 35121 43468
  KNApSAcK: C00019691
  PDB-CCD: IPM[PDBj]
  J-GLOBAL: J1.641.400J
